MNXR143285: 1 phosphatidylinositol 4 5 bisphosphate phosphodiesterase (yeast specific)

Reaction: 1 2 Diacylglycerol (yeast specific) (MNXM1012) + 100 1D-myo-inositol 1,4,5-trisphosphate (MNXM1103971) = 1 Phosphatidyl D myo inositol 4 5 bisphosphate (yeast specific) (MNXM91831) + 100 H2O (WATER)
Not balanced or not checked.
Compounds:
- 1 2 Diacylglycerol (yeast specific) (MNXM1012; biggM:12dgr_SC)
- 1D-myo-inositol 1,4,5-trisphosphate (MNXM1103971; chebi:203600), C6H9O15P3, charge -6, SMILES O=P([O-])([O-])O[C@@H]1[C@H](O)[C@H](O)[C@@H](OP(=O)([O-])[O-])[C@H](OP(=O)([O-])[O-])[C@H]1O
- 1 Phosphatidyl D myo inositol 4 5 bisphosphate (yeast specific) (MNXM91831; biggM:ptd145bp_SC)
- H2O (WATER; mnx:WATER), H2O, charge 0, SMILES [H]O[H]

The same reaction in each source database:
- BiGG PI45BPP_SC (1 phosphatidylinositol 4 5 bisphosphate phosphodiesterase (yeast specific)): H+ + 0.01 1 2 Diacylglycerol  yeast specific C3540H6644O500 + 1D myo Inositol 1 4 5 trisphosphate C6H9O15P3 = H2O H2O + 0.01 1 Phosphatidyl D myo inositol 4 5 bisphosphate  yeast specific C4140H7444O1900P300
